# monopolin complex
Organism: Saccharomyces cerevisiae S288C
Source: CYC2008 curated catalogue

Subunits:
CSM1
HRR25
LRS4
MAM1

Method: Affinity Capture-MS
References: PMID 16990132